# FERRY3
Organism: Homo sapiens
Identifier: Q9NQ89
Protein name: Ferry endosomal RAB5 effector complex subunit 3

Regulation collected from pathway and interaction resources:
- AR (Androgen receptor) regulates transcription of FERRY3 [HTRIdb; PMID 20610535]
- FOXP3 (Forkhead box protein P3) regulates transcription of FERRY3 [HTRIdb; PMID 20554955]
- Binding partners, no direction known: PPP1R21 [HINT, IntAct; PMID 26496610, 33961781, 37267906]

Intercellular roles and location: intracellular, transmembrane